Regulon: ModR regulon
Organism: Chloroflexus sp. Y-400-fl
Source: RegPrecise 3
Regulator type: Transcription factor
Regulation mode: repressor
Size: 6 genes in 2 operons
Method: comparative genomics reconstruction; positions are relative to the first gene's start codon
Biological process: Molybdenum homeostasis
Effector: Molybdate
Regulator family: PadR
Regulator locus tag: Chy400_2685
Regulog: ModR - Chloroflexia

Regulated operons:
- modR-modA-modB-Chy400_2688-Cagg_1367. Site: AGTATTCACATTGTGAATACT at -102 (score 6.9). Genes: modR (Chy400_2685): Predicted transcriptional regulator of molybdate homeostasis, PadR-like family; modA (Chy400_2686): Molybdate ABC transporter, periplasmic binding protein ModA (TC 3.A.1.8.1); modB (Chy400_2687): Molybdate transport system permease protein ModB (TC 3.A.1.8.1); Chy400_2688: ABC transporter related; Cagg_1367 (Chy400_2689): Metal-dependent hydrolase.
- Chy400_2684. Site: AGTATTCACAATGTGAATACT at -166 (score 6.9). Genes: Chy400_2684: oxidoreductase molybdopterin binding.
